Cold sensing and responsive pathway in rice
Rice and cold stress: methods for its evaluation and summary of cold tolerance-related quantitative trait loci. Qi Zhang, et al. Rice (N Y). 2014;7(1):24-24. PMC4182278, F1

Cold sensing and responsive pathway in rice. (A) ABA signaling is initiated by ABA accumulation, and is transduced by ABF and the ABRE-containing OsNAC gene, which regulates the expression of a NACRS-containing target gene to increase cold tolerance. (B) The DREB-CRT/DRE pathway is initiated by a Ca2+-influx signal that is transduced by calcium-dependent protein kinases (CDPKs), OsMYB3R-2, OsMYB2, and OsICE1/2. The expression of OsDREB1B and OsDREB2A are down-regulated by MYBS3. (C) The MAPK cascade (OsMKK6-OsMPK3 and OsMPK6) is activated by ROS and is negatively regulated by OsTRX23. Solid arrows indicate direct activation; broken arrows indicate indirect activation; lines ending with a bar indicate negative regulation.
